One subsystem of Lesiczka2024 - Genome-scale metabolic model of Rickettsia helvetica (BioModels MODEL2404170002), a genome-scale metabolic model of Rickettsia helvetica: 9 reactions and 5 genes.
The model assigns no subsystems; reactions are grouped by the KEGG pathway of their KEGG reaction, so a group may be only a fragment of its pathway.

1. Glutaminase, EC 1.4.1.13, 1.4.7.1, 3.5.1.2, 3.5.1.38, 4.3.3.6, 6.3.4.2, 6.3.5.2, 6.3.5.4, 6.3.5.5
   L-Glutamine + H2O => L-Glutamate + Ammonium  (cytosol)
   Genes: Ir9_Rh_00521

2. Aspartate transaminase, EC 2.6.1.1
   2-Oxoglutarate + L-Aspartate <=> L-Glutamate + Oxaloacetate  (cytosol)
   Genes: Ir9_Rh_00682

3. Glutamate dehydrogenase  NAD, EC 1.4.1.2, 1.4.1.3, 1.4.1.4
   L-Glutamate + H2O + Nicotinamide adenine dinucleotide <=> 2-Oxoglutarate + H+ + Nicotinamide adenine dinucleotide - reduced + Ammonium  (cytosol)
   Genes: Ir9_Rh_00288

4. Glutamate synthase  NADH2, EC 1.4.1.14
   2-Oxoglutarate + L-Glutamine + H+ + Nicotinamide adenine dinucleotide - reduced => 2 L-Glutamate + Nicotinamide adenine dinucleotide  (cytosol)
   Genes: Ir9_Rh_00521

5. Glutamate synthase (NADPH), EC 1.4.1.13
   2-Oxoglutarate + L-Glutamine + H+ + Nicotinamide adenine dinucleotide phosphate - reduced => 2 L-Glutamate + Nicotinamide adenine dinucleotide phosphate  (cytosol)
   Genes: Ir9_Rh_00521

6. Succinate-semialdehyde dehydrogenase (NAD), EC 1.2.1.16, 1.2.1.24
   H2O + Nicotinamide adenine dinucleotide + Succinic semialdehyde => 2 H+ + Nicotinamide adenine dinucleotide - reduced + Succinate  (cytosol)
   Genes: Ir9_Rh_01249

7. Succinate-semialdehyde dehydrogenase (NADP), EC 1.2.1.16, 1.2.1.79
   H2O + Nicotinamide adenine dinucleotide phosphate + Succinic semialdehyde => 2 H+ + Nicotinamide adenine dinucleotide phosphate - reduced + Succinate  (cytosol)
   Genes: Ir9_Rh_01249 or Ir9_Rh_01250

8. L-asparaginase, EC 3.5.1.1, 3.5.1.38, 3.5.5.4
   L-Asparagine + H2O => L-Aspartate + Ammonium  (cytosol)
   Genes: Ir9_Rh_00521

9. Asparagine synthase (glutamine-hydrolysing), EC 6.3.5.4
   L-Aspartate + ATP + L-Glutamine + H2O => AMP + L-Asparagine + L-Glutamate + H+ + Diphosphate  (cytosol)
   Genes: Ir9_Rh_00521

Subsystem: Alanine, aspartate and glutamate metabolism